# (Glc)2 (GlcA)1 (Man)2
KEGG glycan G06875

Properties
* Mass: 842.7
* Composition: (Glc)2 (GlcA)1 (Man)2

Cross-references
* CCSD
* GlyTouCan: G43692OW
* JCGGDB: JCGG-STR012776
